Subunit: UMPS
Organism: Homo sapiens

Complexes listed under this subunit:
UMPS x2 [PDB; PDB:7oqi, PDB:7oqk, PDB:2qcn, PDB:2jgy, PDB:3g3d, PDB:3bk0, PDB:3ex6, PDB:2v30]